Organism: Mus musculus

Receptors in cell-cell communication lists:
Adgrb1 (Adhesion G protein-coupled receptor B1): listed by CellChatDB v2, ConnectomeDB2025; ADGRB signalling; cell-cell contact; PMID 31462748, 30477585, 34758294
Rtn4 (Reticulon-4): listed by Baccin 2020, OmniPath ligrecextra; most lists have ligand and receptor the other way round; membrane ligand; curators' verdict: not expressed; PMID 11201742
Adgrb3 (Adhesion G protein-coupled receptor B3): listed by ConnectomeDB2025; PMID 34758294

Ligand: Rtn4r
Protein name: Reticulon-4 receptor